MNXR163131: Metabolism (Formation/Degradation) of TyrArgGlu

Reaction: L-arginine (MNXM739527) + L-glutamate (MNXM741173) + L-tyrosine (MNXM76) = Tyrosyl-Arginyl-Glutamate (MNXM744959) + 2 H2O (WATER)
Mass and charge balanced.

The same reaction in each source database:
- BiGG TYRARGGLUr (Metabolism (Formation/Degradation) of TyrArgGlu): L-Arginine + L-Glutamate + L-Tyrosine = 2 H2O H2O + Tyrosyl-Arginyl-Glutamate
